Pathway figure: Association between human papillomavirus infection and lung cancer: a system review and meta-analysis
Paper: The association between human papillomavirus infection and lung cancer: a system review and meta-analysis. Wei-Min Xiong, et al. Oncotarget. 2017 Nov 10;8(56):96419-96432. PMC5707111, Figure 5

Caption: (A–B) Normal structure of lung and alveoli. (C) HPV DNA enters the lung epithelial cells through blood vessels and pulmonary lumina. (D) HPVs are recognized by membrane receptors, and viral DNA is integrated into the host cells. (E) The expression of HPV E6 and E7 oncogene proteins plays an important role in carcinogenesis. HPV E6 inhibits p53 interaction with DDX3, following p21 inactivation. Thus, the complex cyclin A/CDK2 is free to phosphorylate pRb, which promotes cell proliferation, and the E2F transcription factor is released and determines the cell cycle and G1/S transition. E7 HPV resolves the HDAC/pRb/E2F complex by interacting with pRb. Hence, HDAC is released to hypermethylate p16INK4 and inhibits the expression of p16INK4, which leads to tumor progression. HDAC can also cause angiogenesis induced by VEGF and IL-8 through HIF-1α. HPV E7 and inactivated p53 by HPV E6 can up-regulate Mcl-1 through the PI3K/Akt-(IL-6)-(IL-17) pathway, resulting in anti-apoptosis.
